Organisms with evidence: Mycosarcoma maydis, Streptomyces maritimus, Rhodotorula glutinis, Arabidopsis thaliana, Petunia x hybrida, Rhodopseudomonas palustris CGA009, Hypericum calycinum, Lithospermum erythrorhizon, Sphingomonas sp. SYK6, Petroselinum crispum, Trifolium pratense, Nicotiana tabacum, Coffea canephora
Source: MetaCyc

Steps:
1. L-phenylalanine => cinnamate + ammonium (EC 4.3.1.25, 4.3.1.24)
   enzyme: phenylalanine ammonia lyase [Ustilago maydis], encoded by PAL1 (UMAG_00078); cofactors: 3,5-dihydro-5-methylidene-4H-imidazol-4-one
   enzyme: phenylalanine ammonia lyase [Streptomyces maritimus], encoded by encP (Q9KHJ9); cofactors: 3,5-dihydro-5-methylidene-4H-imidazol-4-one
   enzyme: phenylalanine ammonia lyase, gene not recorded; cofactors: 3,5-dihydro-5-methylidene-4H-imidazol-4-one
   enzyme: phenylalanine ammonia-lyase [Rhodotorula glutinis], encoded by PAL (Q2VMT1); cofactors: 3,5-dihydro-5-methylidene-4H-imidazol-4-one
   enzyme: phenylalanine ammonia lyase [Arabidopsis thaliana], encoded by PAL1
2. cinnamate + oxygen + a reduced [NADPH-hemoprotein reductase] => 4-coumarate + H2O + an oxidized [NADPH-hemoprotein reductase] (EC 1.14.14.91)
   enzyme: cinnamate 4-hydroxylase [Arabidopsis thaliana], encoded by CYP73A5 (At2g30490); located in endoplasmic reticulum
3. 4-coumarate + coenzyme A + ATP => (E)-4-coumaroyl-CoA + AMP + diphosphate (EC 6.2.1.12)
   enzyme: 4-coumarate coenzyme A ligase [Arabidopsis thaliana], encoded by 4CL2 (At3g21240), 4CL1 (At1g51680), 4CL3 (At1g65060), 4CL5
   enzyme: 4-coumarate:CoA ligase [Petunia x hybrida], encoded by CNL (I3PB36); located in peroxisome
   enzyme: 4-coumarate-CoA ligase [Rhodopseudomonas palustris], encoded by couB (Q6N8W6); cofactors: Mg2+
   enzyme: 4-coumarate:CoA ligase [Hypericum calycinum], encoded by CNL (J9ZU73); activated by Mg2+, K+; located in peroxisome
   enzyme: 4-coumarate coenzyme A ligase [Lithospermum erythrorhizon], encoded by LE4CL-1 (Q42879); activated by Mg2+ (allosteric); located in cytosol
   enzyme: 4-coumaroyl-CoA synthetase [Sphingomonas sp. SYK6], encoded by ferA (Q8RR27)
   enzyme: 4-coumarate coenzyme A ligase, gene not recorded
   enzyme: 4-coumarate--CoA ligase [Petroselinum crispum], encoded by 4CL2 (P14913); cofactors: Mg2+
   enzyme: 4-coumarate coenzyme A ligase, gene not recorded; cofactors: Mg2+
4. (E)-4-coumaroyl-CoA + shikimate => trans-5-O-(4-coumaroyl)shikimate + coenzyme A (EC 2.3.1.133)
   enzyme: shikimate O-hydroxycinnamoyltransferase [Trifolium pratense], encoded by HCT1a (B6D7P1)
   enzyme: 4-coumaroyl-CoA:shikimate O-(hydroxycinnamoyl)transferase [Nicotiana tabacum], encoded by HCT (Q8GSM7)
   enzyme: shikimate O-hydroxycinnamoyl transferase [Trifolium pratense], encoded by HCT1b (B6DQK4)
   enzyme: 4-coumaroyl-CoA:shikimate O-(hydroxycinnamoyl)transferase [Coffea canephora], encoded by HCT (A4ZKI0)
   enzyme: 4-coumaroyl-CoA:shikimate O-(hydroxycinnamoyl)transferase, gene not recorded (protein hydroxycinnamoyl-CoA: shikimate/quinate hydroxycinnamoyltransferase)
   enzyme: 4-coumaroyl-CoA:shikimate O-(hydroxycinnamoyl)transferase [Arabidopsis thaliana], encoded by At5g48930
5. trans-5-O-(4-coumaroyl)shikimate + a reduced [NADPH-hemoprotein reductase] + oxygen => 5-O-caffeoylshikimate + an oxidized [NADPH-hemoprotein reductase] + H2O (EC 1.14.14.96)
   enzyme: 4-coumaroylshikimate,NADPH:oxygen oxidoreductase (3-hydroxylating) [Arabidopsis thaliana], encoded by CYP98A3 (At2g40890); located in endoplasmic reticulum
   enzyme: p-coumaroyl ester 3'-hydroxylase [Coffea canephora], encoded by CYP98A36 (Q2Q094)
   enzyme: 5-O-(4-coumaroyl)-D-quinate/shikimate 3'-hydroxylase, gene not recorded
   enzyme: p-coumaroyl ester3'-hydroxylase [Coffea canephora], encoded by CYP98A35 (Q2Q093)
6. 5-O-caffeoylshikimate + coenzyme A => (E)-caffeoyl-CoA + shikimate (EC 2.3.1.-)
   enzyme: caffeoyl-CoA:shikimate O-(hydroxycinnamoyl)transferase, gene not recorded (protein hydroxycinnamoyl-CoA: shikimate/quinate hydroxycinnamoyltransferase)
   enzyme: caffeoyl-CoA:shikimate O-(hydroxycinnamoyl)transferase [Nicotiana tabacum], encoded by HCT (Q8GSM7)
   enzyme: caffeoyl-CoA:shikimate O-(hydroxycinnamoyl)transferase [Coffea canephora], encoded by HCT (A4ZKI0)
   enzyme: caffeoyl-CoA:shikimate O-(hydroxycinnamoyl)transferase [Arabidopsis thaliana], encoded by At5g48930
7. (E)-caffeoyl-CoA + 5-hydroxyanthranilate => avenanthramide C + coenzyme A (EC 2.3.1.302)
   enzyme: caffeoyl-CoA:4-hydroxyanthranilate N-hydroxycinnamoyltransferase, gene not recorded
8. S-adenosyl-L-methionine + avenanthramide C => avenanthramide B + S-adenosyl-L-homocysteine + H+ (EC 2.1.1.104)
   enzyme: caffeoyl-CoA-3-O-methyl transferase, gene not recorded
9. (E)-4-coumaroyl-CoA + 5-hydroxyanthranilate => avenanthramide A + coenzyme A (EC 2.3.1.302)
   enzyme: 4-coumaroyl-CoA:4-hydroxyanthranilate N-hydroxycinnamoyltransferase, gene not recorded
   follows step 3

Genes (19): PAL1, encP, PAL, CYP73A5, 4CL2, CNL, couB, 4CL1, LE4CL-1, ferA, 4CL3, 4CL5, HCT1a, HCT, HCT1b, At5g48930, CYP98A3, CYP98A36, CYP98A35

This is the pathway avenanthramide biosynthesis

Identifier: PWY-8157
Pathway class: Phenylpropanoid Derivative Biosynthesis
Expected taxonomic range: Viridiplantae
